EC 1.14.11.67: [histone H3]-trimethyl-L-lysine4 demethylase (BRENDA) (part 4 of 6)
Reaction: a [histone H3]-N6,N6,N6-trimethyl-L-lysine4 + 3 2-oxoglutarate + 3 O2 = a [histone H3]-L-lysine4 + 3 succinate + 3 formaldehyde + 3 CO2

Function (continued):
- malfunction (overexpression of Rbp2, but not its enzymatically inactive mutant Rbp2H483G/E485Q, retards the transcription activities of IFNI, whereas small interfering RNA-mediated or short hairpin RNA-mediated knockdown of Rbp2 enhances IFNI promoter responses); Mus musculus [Yu 2017]
- malfunction (overexpression of the gene in gain-of-function mutants reduces the plant height with accumulation of lignin in stems, while the loss-of-function mutation does not produce any visible phenotype. The gain-of-function mutants show enhanced salt tolerance, whereas the loss-of-function mutant is more sensitive to salt compared to the wild-type. Overexpression of JMJ15 downregulates many genes which are preferentially marked by H3K4me3 and H3K4me2. Many of the downregulated genes encode transcription regulators involved in stress responses); Arabidopsis thaliana [Shen 2014]
- malfunction (reduction of Fbxl10 levels results in increased Xist, Ccl2, Ccl5, Ccl7, and Cxcl10 RNA expression. Other genes differentially expressed in D5 cells are not affected by the knockdown of Fbxl10); Mus musculus [Janzer 2012]
- malfunction (the dynamic regulation of histone modifications is important for modulating transcriptional programs during development. Aberrant H3K4 methylation is associated with neurological disorders. Loss of rbr-2 results in increased levels of H3K4me3 at the transcriptional start site of wsp-1, with concomitant higher wsp-1 expression responsible for defective axon guidance, overexpression of WSP-1 mimics rbr-2 loss, and its depletion restores normal axon guidance in rbr-2 mutants, phenotypes in rbr-2(tm3141) mutants, overview. Re-expression of WSP-1 in rbr-2/wsp-1 double mutants results in a significant increase of PVQ defects); Caenorhabditis elegans [Mariani 2016]
- malfunction (the rbr-2(tm1231) mutant exhibits complex defects in vulval development, the rbr-2(tm1231) mutant displays the Muv or vulvaless phenotype, overview); Caenorhabditis elegans [Nishibuchi 2014]
- metabolism (KDM5B associates with the deacetylase NuRD complex, i.e. with two catalytic subunits of the NuRD complex. One subunit is a chromodomain helicase DNA binding protein 4 (CHD4) ATPase, which hydrolyses ATP necessary for DNA sliding and repositioning of nucleosomes. The second catalytic subunit is histone deacetylase 1 (HDAC1), which deacetylates acetylated lysine residues of histones. KDM5B is recruited to about 140000 genomic regions, and 76268 of these regions overlap with the regions occupied by HDAC1. About 50% of the KDM5B-HDAC1 binding sites overlap with tri-, di-, or monomethylated H3K4 (H3K4me3/2/1), which are substrates for the KDM5B enzymatic activity); Homo sapiens [Klein 2014]
- metabolism (NURF-1, an H3K4me3-binding protein and member of the chromatin-remodeling complex NURF, is required for promoting aberrant wsp-1 transcription in rbr-2 mutants and its ablation restores wild-type expression of wsp-1 and axon guidance); Caenorhabditis elegans [Mariani 2016]
- metabolism (Ndy1 epigenetically regulates several redox genes and the regulation of these genes by Ndy1 is responsible for the modulation of H2O2 levels and for the resistance of Ndy1-expressing cells to oxidative stress. Genes Nqo1 and Prdx4 are direct Ndy1 targets); Mus musculus [Polytarchou 2008]
- metabolism (different roles of histone H3 methylases in regulating Net1/Sir2 recruitment to rDNA regions and the resultant rDNA silencing. In particular, both H3K4 and H3K79 methylation by Set1 and Dot1 positively regulate rDNA silencing, whereas H3K36 methylation by Set2 has the opposite effect); Saccharomyces cerevisiae [Ryu 2014]
- metabolism (interactions between DNA methylation and H3 lysine 4 methylation); Homo sapiens [Grafodatskaya 2013]
- metabolism (model of the distinct mechanisms controlling transposable element silencing, overview. A transposable element located in a euchromatic region containing active genes associated with H3K4me3 is silenced by additional repressive marks like H3K9me2. If H3K9me2 methyltransferase is impaired, the repressive marks are removed and the transposable element is activated. A transposable element located in a heterochromatic region is silenced by active H3K4me3 demethylase); Oryza sativa Japonica Group [Cui 2013]
- metabolism (the enzyme is involved in patterns of specific lysine methyl modifications achieved by a precise lysine methylation system, consisting of proteins that add, remove and recognize the specific lysine methyl marks. H3K27me3 and H3K4me3 demethylation are likely to be coupled, the demethylases are also likely to be involved in the developmentally programmed silencing of PcG targets); Drosophila melanogaster, Caenorhabditis elegans [Lan 2008]
- metabolism (the protein-protein interactions between KDM5A and the histone H3 tail extend beyond the amino acids proximal to the substrate mark. Deletion or mutation of residues at positions 14-18 on the H3 tail results in an 8fold increase in the KMapp value, compared to wild-type 18mer peptide. Post-translational modifications on this distal epitope can modulate KDM5A-dependent demethylation); Homo sapiens [Petronikolou 2020]
- metabolism (yeast possesses solitary H3K4 methyltransferase and demethylase enzymes); Saccharomyces cerevisiae [Soloveychik 2016]
- physiological function (Fbxl10 is described as a nucleolar protein to repress rRNA transcription, to be involved in apoptosis, and inhibition of cellular senescence. Fbxl10 is implicated in the demethylation of H3K4me3 or H3K36me2 thereby removing active chromatin marks and inhibiting gene transcription, but Fbxl10 is rather a H3K4me3 than a H3K36me2 histone demethylase. The PHD domain exerts a dual function in binding H3K4me3 and H3K36me2 and exhibiting E3 ubiquitin ligase activity. Fbxl10 regulates genes involved in the cellular metabolome and anatomical structures); Mus musculus [Janzer 2012]
- physiological function (JARID1B act as transcriptional repressor, with hPc2 acting as a transcriptional co-repressor, overview); Homo sapiens [Zhou 2009]
- physiological function (JMJ703 is an active H3K4-specific demethylase required for transposable elements silencing, overview. The removal of active histone modifications is involved in transposable elements silencing and different subsets of transposable elements may be regulated by distinct epigenetic pathways. Histone demethylation is a unique mechanism to control retrotransposon activity. Effects of JMJ703 on H3K4me3 and gene expression, detailed overview); Oryza sativa Japonica Group [Cui 2013]
- physiological function (KDM5B is not a strong transcriptional repressor but rather a fine-tuning regulator of cell type-specific H3K4 methylation and transcript levels. The top up-regulated genes CYP1A1, CYP1B2, ALDH1A3 and AHRR are involved in the aryl hydrocarbon receptor (AhR) response); Homo sapiens [Pippa 2019]
- physiological function (KDM5b regulates cell cycle control genes in cancer. It KDM5b reduces the terminally differentiated cells and increases proliferating progenitors in cell differentiation, mechanisms, overview. Role for KDM5b in the choice between proliferation and differentiation during development); Mus musculus [Dey 2008]
- physiological function (LSD1 modulates gene expression through demethylation of either H3K4 or H3K9. H3K9 methylation usually suppresses transcription, whereas H3K4 methylation generally activates transcription. H3K4 methylation is a critical epigenetic marker of transcriptional activation. Lysine-specific demethylase 1-mediated demethylation of histone H3 lysine 9, but not lysine 4, contributes to interleukin 1beta-induced microsomal prostaglandin E synthase 1 (mPGES-1) expression in human osteoarthritic chondrocytes. Levels of di- and trimethylated H3K4 are significantly enhanced after 4 h of interleukin-1beta stimulation, reach a maximum at 12 h, persist through 24 h and decrease at 48 h. In contrast, the level of monomethylated H3K4 remain almost unchanged following interleukin-1beta stimulation. The increase in H3K4 di- and trimethylation by interleukin-1beta at the mPGES-1 promoter paralleles the increased transcription of mPGES-1, suggesting that, in addition to H3K9 demethylation, H3K4 methylation also contributes to interleukin-1beta-induced mPGES-1 expression, the induction of mPGES-1 by interleukin-1beta is associated with H3K4 methylation); Homo sapiens [El Mansouri 2014]
- physiological function (Saccharomyces cerevisiae Jumonji demethylase Jhd2 opposes the accumulation of H3K4me3 in fermenting cells only when they are nutritionally manipulated to contain an elevated 2-oxoglutarate/succinate ratio. Jhd2 opposes H3K4me3 in respiratory cells that do not exhibit such an elevated 2-oxoglutarate/succinate ratio. JHD2 restrains respiration in nonfermentable growth conditions. Enzyme JHD2 restricts mitochondrial respiratory capacity in cells grown in non-fermentable carbon in an H3K4me-dependent manner. JHD2 limits yeast proliferative capacity under physiologically challenging conditions as measured by both replicative lifespan and colony growth on non-fermentable carbon. JHD2's impact on nutrient response may reflect an ancestral role of its gene family in mediating mitochondrial regulation. The JmjC domain mediates the demethylation of histone lysine residues. Nutritional conditions impact Jhd2 control of H3K4me3 and gene expression. JHD2 controls mitochondrial respiration through H3K4me); Saccharomyces cerevisiae [Soloveychik 2016]
- physiological function (Se14 is a photoperiod-sensitivity gene that has a suppressive effect on floral transition (flowering time) under long day-length conditions through the modification of chromatin structure by H3K4me3 demethylation in the promoter region of RFT1); Oryza sativa Japonica Group [Yokoo 2014]
- physiological function (The KDM5C protein is likely to play a role not only in intellectual disability but also in sex-specific differences in brain function, parallel sex-specific DNA methylation profiles in brain samples from control males and females were observed at FBXL5 and CACYBP); Homo sapiens [Grafodatskaya 2013]
- physiological function (The lysine-specific histone demethylase 1 is a chromatin modifying enzyme that specifically removes methyl groups from lysine 4 of histone 3 and induces transcriptional repression. Tightly regulated distribution for LSD1 in the brain of rats under ischemic insult, suggesting a critical role in neuron function, overview); Rattus norvegicus [Zhang 2010]
- physiological function (attenuation of isoforms KDM5B and KDM5C mRNA hampers embryo development to the blastocyst stage in fertilized, parthenogenetically activated and nuclear transfer embryos. Isoform KDM5B attenuation increases H3K4me2-3 levels on D3 embryos and H3K4 mono-, di- and trimethylation on D5 embryos. KDM5C attenuation increases H3K9me1 on D3 embryos, and H3K9me1 and H3K4me1 on D5 embryos. KDM5B and KDM5C attenuation affects DNA damage response and increases DNA double-strand breaks, and decreases development of UV-irradiated embryos); Sus scrofa [Glanzner 2020]
- physiological function (attenuation of isoforms KDM5B and KDM5C mRNA hampers embryo development to the blastocyst stage in fertilized, parthenogenetically activated and nuclear transfer embryos. Isoform KDM5B attenuation increases H3K4me2-3 levels on D3 embryos and H3K4 mono-, di- and trimethylation on D5 embryos.KDM5C attenuation increases H3K9me1 on D3 embryos, and H3K9me1 and H3K4me1 on D5 embryos. KDM5B and KDM5C attenuation affects DNA damage response and increases DNA double-strand breaks, and decreases development of UV-irradiated embryos); Sus scrofa [Glanzner 2020]
- physiological function (changes in histone H3 lysine methylation levels distinctly regulate rDNA silencing by recruiting different silencing proteins to rDNA, thereby contributing to rDNA silencing and nucleolar organization in yeast. Jhd2 regulates rDNA recombination through the Tof2/Csm1/Lrs4 pathway and prevents excessive recruitment of Tof2, Csm1/Lrs4 and condensin subunits to the replication fork barrier site within the NTS1 region. The demethylase activity of Jhd2 regulates telomeric silencing and mitotic rDNA condensation and rDNA repeat stability and rDNA silencing in a Sir2-independent manner by maintaining Csm1/Lrs4 and condensin association with rDNA regions during mitosis. Jhd2 is the only JmjC demethylase that contributes to the regulation of rDNA silencing and acts through a pathway that is independent of Net1 and Sir2, but through a Tof2/Csm1/Lrs4 pathway. Jhd2-mediated alleviation of excessive Csm1/Lrs4 or condensin at the NTS1 region of rDNA is required for the integrity of rDNA repeats and proper rDNA silencing during mitosis. The role of yeast JmjC-demethylases in regulating telomeric silencing is not restricted to Jhd2. The effect of Jhd2 on rDNA silencing is independent on the enzymatic activity of Jhd2); Saccharomyces cerevisiae [Ryu 2014]
- physiological function (dJMJD2(1)/CG15835 is excluded from heterochromatin and localizes to multiple euchromatic sites, where it regulates H3K36 methylation and heterochromatin organization. CG15835 contributes to delimit hetero- and euchromatic territories through the regulation of H3K36 methylation in euchromatin); Drosophila melanogaster [Lloret-Llinares 2008a]
- physiological function (dKDM2 plays an important role in nucleolar structure organization); Drosophila melanogaster [Kavi 2009]
- physiological function (demethylase KDM5A/JARID1A interacts with the haematopoietic-specific master transcription proteins SCL and GATA1 in red blood cells. A direct physical contact is obeserved between GATA1 and the second PHD domain of JARID1A); Mus musculus [Karia 2020]
- physiological function (demethylation of histone H3 lysine 4 by the enzyme is critical for establishing the DNA methylation imprints during oogenesis); Mus musculus [Ciccone 2009]
- physiological function (enzyme overexpression promotes the epithelial-mesenchymal transition process of cancer cells. The enzyme increases the expression of transcription factors, ZEB1 and ZEB2, followed by downregulation of E-cadherin and upregulation of mesenchymal marker genes. The enzyme represses the expression of the miR-200 family by changing histone H3 methylation status of their regulatory regions); Homo sapiens [Enkhbaatar 2013]
- physiological function (function of Lid in gene activation, the biochemical activity of this protein entails the removal of a histone mark that is correlated with active transcription); Drosophila melanogaster [Lee 2009]
- physiological function (histone H3K4 methylation is linked to transcriptional activation. KDM5A, a histone H3K4 demethylase, physically interacts with the nucleosome remodeling and deacetylase (NuRD) complex, KDM5A and the NuRD complex cooperatively function to control developmentally regulated genes, and KDM5A and the NuRD complex cooperatively regulate H3K4me2/3 levels. CHD4 modulates H3K4 methylation levels at the promoter and coding regions of target genes); Homo sapiens [Nishibuchi 2014]
- physiological function (histone H3K4 methylation is linked to transcriptional activation. KDM5A, a histone H3K4 demethylase, physically interacts with the nucleosome remodeling and deacetylase (NuRD) complex, KDM5A and the NuRD complex cooperatively function to control developmentally regulated genes. Caenorhabditis elegans homologues of KDM5, RBR-2, and CHD4 functions cooperatively with NuRD in vulval development, functional interaction between KDM5 and the NuRD complex during developmental processes); Caenorhabditis elegans [Nishibuchi 2014]
- physiological function (histone demethylases play important roles in epigenetic regulation of gene expression, regulatory mechanisms that modulate demethylase recruitment and activity, overview. Modulation of demethylase activity involves regulation at multiple levels, including gene expression, recruitment, coordination with other epigenetic marks, and post translational modifications. Demethylase activity can be modulated by DNA-binding transcription factors, and the local chromatin environment regulates demethylase accessibility. Fly KDM5/Lid/JARID1 is an H3K4me3 demethylase. Non-coding RNAs might also play roles in recruiting H3K4 demethylase complexes to establish locus specific epigenetic patterns); Drosophila melanogaster [Lan 2008]
- physiological function (histone demethylases play important roles in epigenetic regulation of gene expression, regulatory mechanisms that modulate demethylase recruitment and activity, overview. Modulation of demethylase activity involves regulation at multiple levels, including gene expression, recruitment, coordination with other epigenetic marks, and post translational modifications. Demethylase activity can be modulated by DNA-binding transcription factors, and the local chromatin environment regulates demethylase accessibility. Non-coding RNAs might also play roles in recruiting H3K4 demethylase complexes to establish locus specific epigenetic patterns); Caenorhabditis elegans [Lan 2008]
- physiological function (histone lysine demethylase KDM5B regulates gene transcription and cell differentiation and is implicated in carcinogenesis); Homo sapiens [Klein 2014]
- physiological function (histone lysine methylation is an important epigenetic modification for gene expression in eukaryotic cells. Increased JMJ15 levels may regulate the gene expression program that enhances stress tolerance); Arabidopsis thaliana [Shen 2014]
- physiological function (in a murine 3T3-L1 preadipocyte differentiation model, KDM5A down-regulation inhibits 3T3-L1 preadipocyte differentiation. The KDM5A knockdown significantly upregulates the negative regulator of adipogenesis Wnt6, having increased levels of the H3K4me3 mark on its promoter. WNT6 knockdown significantly rescues adipogenesis inhibited by the KDM5A knockdown. Early transcription factor C/EBPbeta negatively regulates Wnt6 expression by binding to the Wnt6 gene promoter and repressing Wnt6 transcription. KDM5A interacts with C/EBPbeta and their interaction cooperatively inhibits Wnt6 transcription); Mus musculus [Guo 2019]
- physiological function (in dental pulp cells, KDM5A depletion results in greater alkaline phosphatase activity and more mineral deposition formation. The expression levels of the odontogenic markers DMP1, DSPP, OSX, and OCN are increased by KDM5A knockdown. KDM5A deficiency leads to a significant increment in total H3K4me3 levels, whereas no significant difference is found for H3K4 me2. H3K4me3 levels on the promoters of the odontogenic markers increase after KDM5A knockdown in dental pulp cells); Homo sapiens [Li 2020]
- physiological function (knockout or inhibition of Jarid1b prevents the development of endothelial dysfunction in response to angiotensin AngII, accompanied by a loss of the inflammatory response to AngII. AngII induces the soluble epoxide hydrolase (sEH). Knockout or inhibition of Jarid1b prevents the AngII-mediated sEH induction. Jarid1b maintains the length of the 3'-untranslated region of the sEH mRNA, thereby increasing its stability and thus sEH protein expression); Mus musculus [Vasconez 2019]
- physiological function (methylation of H3K4 prevents spreading of heterochromatin. Both H3K36 and H3K4 methylation associate to actively transcribed genes, suggesting that gene activity is a main determinant to delimit hetero- and euchromatic territories. H3K4me3 is an epigenetic mark that correlates with transcriptionally active genes); Drosophila melanogaster [Lloret-Llinares 2008b]
- physiological function (retinoblastoma binding protein 2 (Rbp2) is a H3K4me3 demethylase that interacts with Piasy, a Pias (protein inhibitor of activated signal transducer and activator of transcription) family member, which possesses the ability to suppress IFNI transcriptions in mouse embryonic fibroblasts (MEFs). The H3K4me3 levels, one activation mark of genes, in MEFsthat are stimulated by poly(I:C), are impaired by Piasy in the IFN-beta gene. Piasy binds to the Jmjc domain (residues 451-503) of Rbp2 via its PINIT domain (residues 101-218), which is consistent with the domain required for their attenuation of transcription and H3K4me3 levels of IFNI genes. Piasy may prevent exaggerated transcription of IFNI by Rbp2-mediated demethylation of H3K4me3 of IFNI, avoiding excessive immune responses. Piasy reduces H3K4me3 levels of IFNI genes upon activation in MEFs, the Jmjc domain of Rbp2 and the PINIT domain of Piasy are prerequisites. Demethylase activity of Rbp2, but not DNA contact by K152, is indispensable); Mus musculus [Yu 2017]
- physiological function (role for KDM5A (JARID1A/RBP2) as oncogenic driver); Homo sapiens [Horton 2016]
- physiological function (role for KDM5B (JARID1B/PLU1) as oncogenic driver); Homo sapiens [Horton 2016]
- physiological function (role of RBP2 in mitochondrial biogenesis, which involves regulation of H3K4me3-modified nucleosomes); Homo sapiens [Lopez-Bigas 2008]
- physiological function (the H3K4me3 demethylase Kdm5a is required for natural killer (NK) cell activation by associating with p50 to suppress suppressor of cytokine signaling 1 (SOCS1), repressor of the JAK-STAT pathway. Kdm5a is recruited to the SOCS1 promoter by p50 to maintain a repressive chromatin configuration. Kdm5a-mediated suppression of SOCS1 is required for NK cell activation and initiation of innate immune responses to infection. Kdm5a promotes NK cell activation by regulating interferon-gamma production. Kdm5a inhibits SOCS1 expression and promotes STAT4 activation. Kdm5a is required for clearance of Listeria monocytogenes. Kdm5a associates with p50 and binds to the Socs1 promoter region in resting NK cells, leading to a substantial decrease in H3K4me3 modification and repressive chromatin configuration at the Socs1 promoter. Kdm5a enhances JAK2-STAT4 signaling by suppressing SOCS1 expression); Mus musculus [Zhao 2016]
- physiological function (the H3K4me3/2 histone demethylase RBR-2 is required during embryogenesis in the nervous system to ensure correct axon guidance. RBR-2 controls axon guidance by repressing the actin-remodeling gene wsp-1. RBR-2 is essential for establishing correct axon guidance of the PVQ neurons during embryonic development, but it does not play any role in its maintenance. Role of rbr-2 in neuronal development, role of H3K4me3 readers in axon patterning, and epigenetic regulation of transcription. RBR-2 is required specifically in the nervous system (F25B3.3 promoter), but its presence in hypodermal cells (dpy-7 promoter) and in muscles(myo-3 promoter) is not essential); Caenorhabditis elegans [Mariani 2016]
- physiological function (the JmjC domain histone demethylase Ndy1 regulates redox homeostasis and protects cells from oxidative stress. Ndy1 promotes the expression of genes encoding the antioxidant enzymes aminoadipic semialdehyde synthase (Aass), NAD(P)H quinone oxidoreductase-1 (Nqo1), peroxiredoxin-4 (Prdx4), and serine peptidase inhibitor b1b (Serpinb1b) and represses the expression of interleukin-19. At least two of these genes (Nqo1 and Prdx4) are regulated directly by Ndy1, which binds to specific sites within their promoters and demethylates promoter-associated histone H3 dimethylated at K36 and histone H3 trimethylated at K4. Simultaneous knockdown of Aass, Nqo1, Prdx4, and Serpinb1b in Ndy1-expressing cells to levels equivalent to those detected in control cells is sufficient to suppress the Ndy1 redox phenotype. Endogenous Ndy1 is a physiological redox regulator of the cellular response to oxidative stress. The enzyme protects cells against oxidative stress by inhibiting reactive oxygen species-dependent signaling, overview. Ndy1 inhibits the oxidation of deoxyguanosine and DNA damage, and the accumulation of H2O2 in both H2O2-treated and untreated cells. Ndy1 enhances the antioxidant activity of cells. The gene Serpinb1b, upregulated by Ndy1, and gene IL-19, which is downregulated by Ndy1, play indirect roles in redox homeostasis, overview. Endogenous Ndy1 is a physiological redox regulator of the cellular response to oxidative stress. Ndy1 functions as an activator of transcription are in agreement with published data showing that Ndy1 promotes the transcriptional activation of the Hoxd1 gene. Ndy1 can also function as a repressor. Genes Nqo1 and Prdx4 are direct Ndy1 targets. First, Ndy1 but not its DELTACXXC mutant binds specific regions in the promoters of both genes. Second, whereas Ndy1 upregulates their expression, the DELTACXXC mutant does not, suggesting that binding to the promoter region is necessary for their induction); Mus musculus [Polytarchou 2008]
- physiological function (the JmjC domain-containing protein, JMJ703, is a histone lysine demethylase that specifically reverses all three forms of H3K4me, mono-, di-, or trimethylated state histone 3, in rice. Histone H3 lysine 4 demethylase is required for stem elongation in rice, importance of the protein in plant growth); Oryza sativa [Chen 2013]
- physiological function (the enzyme is a corepressor of transforming growth factor-beta inducible early gene-1/Krueppel-like transcription factor 10 (TIEG1/KLF10)); Homo sapiens [Kim 2010]
- physiological function (the enzyme is involved in setting histone H3-K4 methylation patterns in the oocyte and follicle during folliculogenesis, these epigenetic markers serve an essential regulatory role during folliculogenesis); Sus scrofa [Seneda 2008]
- physiological function (the enzyme is involved in the control of flowering time by demethylating [histone H3]-N6,N6,N6-trimethyl-L-lysine4 at flowering locus C chromatin); Arabidopsis thaliana [Yang 2012]
- physiological function (the enzyme is involved in the mechanism for repression of developmental genes by the coordinated regulation of epigenetic marks involved in repression and activation of transcription); Mus musculus [Pasini 2008]
- physiological function (the enzyme plays a role in neuronal survival and dendritic development); Homo sapiens [Iwase 2007]
- physiological function (the enzyme plays a role in regulating nucleosome positioning in embryonic stem cells); Mus musculus [Kurup 2019]
- physiological function (the enzyme plays an essential role in hypoxia signaling. The enzyme regulates the expression of hypoxia-induced neuroendocrine differentiation genes. The enzyme is essential for maintaining [histone H3]-N6,N6,N6-trimethyl-L-lysine4 levels on hypoxia-inducible genes. In the context of prostate cancer, the enzyme appears to execute its regulatory function during hypoxia signaling in androgen receptor-positive prostate cancer cells); Homo sapiens [Maina 2017]
- physiological function (the enzyme promotes cell proliferation of breast cancer in vitro and tumorigenesis in vivo. The enzyme functions as a demethylase in estrogen signaling. The enzyme is transcriptionally regulated by estrogen receptor alpha. Through the up-regulation of the enzyme, estrogen receptor alpha and the enzyme form a feedforward regulatory loop to enhance and amplify the hormone response under physiological as well as pathological conditions); Homo sapiens [Shi 2011]

References:
[Lloret-Llinares 2008a] Lloret-Llinares, M.; Carre, C.; Vaquero, A.; de Olano, N.; Azorin, F. Characterization of Drosophila melanogaster JmjC+N histone demethylases (2008), Nucleic Acids Res., 36, 2852-2863.
[Seneda 2008] Seneda, M.M.; Godmann, M.; Murphy, B.D.; Kimmins, S.; Bordignon, V. Developmental regulation of histone H3 methylation at lysine 4 in the porcine ovary (2008), Reproduction, 135, 829-838.
[Kavi 2009] Kavi, H.H.; Birchler, J.A. Drosophila KDM2 is a H3K4me3 demethylase regulating nucleolar organization (2009), BMC Res. Notes, 2, 217.
[Pasini 2008] Pasini, D.; Hansen, K.; Christensen, J.; Agger, K.; Cloos, P.; Helin, K. Coordinated regulation of transcriptional repression by the RBP2 H3K4 demethylase and Polycomb-Repressive Complex 2 (2008), Genes Dev., 22, 1345-1355.
[Dey 2008] Dey, B.; Stalker, L.; Schnerch, A.; Bhatia, M.; Taylor-Papidimitriou, J.; Wynder, C. The histone demethylase KDM5b/JARID1b plays a role in cell fate decisions by blocking terminal differentiation (2008), Mol. Cell. Biol., 28, 5312-5327.
[Lee 2009] Lee, N.; Erdjument-Bromage, H.; Tempst, P.; Jones, R.S.; Zhang, Y. The H3K4 demethylase lid associates with and inhibits histone deacetylase Rpd3 (2009), Mol. Cell. Biol., 29, 1401-1410.
[Lopez-Bigas 2008] Lopez-Bigas, N.; Kisiel, T.; DeWaal, D.; Holmes, K.; Volkert, T.; Gupta, S.; Love, J.; Murray, H.; Young, R.; Benevolenskaya, E. Genome-wide analysis of the H3K4 histone demethylase RBP2 reveals a transcriptional program controlling differentiation (2008), Mol. Cell, 31, 520-530.
[Zhou 2009] Zhou, W.; Chen, H.; Zhang, L. The PcG protein hPc2 interacts with the N-terminus of histone demethylase JARID1B and acts as a transcriptional co-repressor (2009), BMB Rep., 42, 154-159.
[Zhang 2010] Zhang, Y.Z.; Zhang, Q.H.; Ye, H.; Zhang, Y.; Luo, Y.M.; Ji, X.M.; Su, Y.Y. Distribution of lysine-specific demethylase 1 in the brain of rat and its response in transient global cerebral ischemia (2010), Neurosci. Res., 68, 66-72.
[Grafodatskaya 2013] Grafodatskaya, D.; Chung, B.H.; Butcher, D.T.; Turinsky, A.L.; Goodman, S.J.; Choufani, S.; Chen, Y.A.; Lou, Y.; Zhao, C.; Rajendram, R.; Abidi, F.E.; Skinner, C.; Stavropoulos, J.; Bondy, C.A.; Hamilton, J.; Wodak, S.; Scherer, S.W.; Schwartz, C.E.; Weksberg, R. Multilocus loss of DNA methylation in individuals with mutations in the histone H3 lysine 4 demethylase KDM5C (2013), BMC Med. Genomics, 6, 0000.
[Janzer 2012] Janzer, A.; Stamm, K.; Becker, A.; Zimmer, A.; Buettner, R.; Kirfel, J. The H3K4me3 histone demethylase Fbxl10 is a regulator of chemokine expression, cellular morphology, and the metabolome of fibroblasts (2012), J. Biol. Chem., 287, 30984-30992.
[Chen 2013] Chen, Q.; Chen, X.; Wang, Q.; Zhang, F.; Lou, Z.; Zhang, Q.; Zhou, D.X. Structural basis of a histone H3 lysine 4 demethylase required for stem elongation in rice (2013), PLoS Genet., 9, e1003239.
[El Mansouri 2014] El Mansouri, F.; Nebbaki, S.; Kapoor, M.; Afif, H.; Martel-Pelletier, J.; Pelletier, J.; Benderdour, M.; Fahmi, H. Lysine-specific demethylase 1-mediated demethylation of histone H3 lysine 9 contributes to interleukin 1beta-induced microsomal prostaglandin E synthase 1 expression in human osteoarthritic chondrocytes (2014), Arthritis Res. Ther., 16, R113 .
[Maina 2017] Maina, P.K.; Shao, P.; Jia, X.; Liu, Q.; Umesalma, S.; Marin, M.; Long, D.; Concepcion-Roman, S.; Qi, H.H. Histone demethylase PHF8 regulates hypoxia signaling through HIF1alpha and H3K4me3 (2017), Biochim. Biophys. Acta, 1860, 1002-1012 .
[Ryu 2014] Ryu, H.; Ahn, S. Yeast histone H3 lysine 4 demethylase Jhd2 regulates mitotic ribosomal DNA condensation (2014), BMC Biol., 12, 75 .
[Zhao 2016] Zhao, D.; Zhang, Q.; Liu, Y.; Li, X.; Zhao, K.; Ding, Y.; Li, Z.; Shen, Q.; Wang, C.; Li, N.; Cao, X. H3K4me3 demethylase Kdm5a is required for NK cell activation by associating with p50 to suppress SOCS1 (2016), Cell Rep., 15, 288-299 .
[Klein 2014] Klein, B.J.; Piao, L.; Xi, Y.; Rincon-Arano, H.; Rothbart, S.B.; Peng, D.; Wen, H.; Larson, C.; Zhang, X.; Zheng, X.; Cortazar, M.A.; Pena, P.V.; Mangan, A.; Bentley, D.L.; Strahl, B.D.; Groudine, M.; Li, W.; Shi, X.; Kutateladze, T.G. The histone-H3K4-specific demethylase KDM5B binds to its substrate and product through distinct PHD fingers (2014), Cell Rep., 6, 325-335 .
[Mariani 2016] Mariani, L.; Lussi, Y.C.; Vandamme, J.; Riveiro, A.; Salcini, A.E. The H3K4me3/2 histone demethylase RBR-2 controls axon guidance by repressing the actin-remodeling gene wsp-1 (2016), Development, 143, 851-863 .
[Yu 2017] Yu, X.; Chen, H.; Zuo, C.; Jin, X.; Yin, Y.; Wang, H.; Jin, M.; Ozato, K.; Xu, S. Chromatin remodeling demethylating H3K4me3 of type I IFNs gene by Rbp2 through interacting with Piasy for transcriptional attenuation (2017), FASEB J., 32, 552-567 .
[Shen 2014] Shen, Y.; Conde E Silva, N.; Audonnet, L.; Servet, C.; Wei, W.; Zhou, D.X. Over-expression of histone H3K4 demethylase gene JMJ15 enhances salt tolerance in Arabidopsis (2014), Front. Plant Sci., 5, 290 .
[Nishibuchi 2014] Nishibuchi, G.; Shibata, Y.; Hayakawa, T.; Hayakawa, N.; Ohtani, Y.; Sinmyozu, K.; Tagami, H.; Nakayama, J. Physical and functional interactions between the histone H3K4 demethylase KDM5A and the nucleosome remodeling and deacetylase (NuRD) complex (2014), J. Biol. Chem., 289, 28956-28970 .
[Horton 2016] Horton, J.R.; Engstrom, A.; Zoeller, E.L.; Liu, X.; Shanks, J.R.; Zhang, X.; Johns, M.A.; Vertino, P.M.; Fu, H.; Cheng, X. Characterization of a linked Jumonji domain of the KDM5/JARID1 family of histone H3 lysine 4 demethylases (2016), J. Biol. Chem., 291, 2631-2646 .
[Yokoo 2014] Yokoo, T.; Saito, H.; Yoshitake, Y.; Xu, Q.; Asami, T.; Tsukiyama, T.; Teraishi, M.; Okumoto, Y.; Tanisaka, T. Se14, encoding a JmjC domain-containing protein, plays key roles in long-day suppression of rice flowering through the demethylation of H3K4me3 of RFT1 (2014), PLoS ONE, 9, e96064 .
[Soloveychik 2016] Soloveychik, M.; Xu, M.; Zaslaver, O.; Lee, K.; Narula, A.; Jiang, R.; Rosebrock, A.P.; Caudy, A.A.; Meneghini, M.D. Mitochondrial control through nutritionally regulated global histone H3 lysine-4 demethylation (2016), Sci. Rep., 6, 37942 .
[Lan 2008] Lan, F.; Nottke, A.C.; Shi, Y. Mechanisms involved in the regulation of histone lysine demethylases (2008), Curr. Opin. Cell Biol., 20, 316-325 .
[Polytarchou 2008] Polytarchou, C.; Pfau, R.; Hatziapostolou, M.; Tsichlis, P. The JmjC domain histone demethylase Ndy1 regulates redox homeostasis and protects cells from oxidative stress (2008), Mol. Cell. Biol., 28, 7451-7464 .
[Lloret-Llinares 2008b] Lloret-Llinares, M.; Carre, C.; Vaquero, A.; de Olano, N.; Azorin, F. Characterization of Drosophila melanogaster JmjC+N histone demethylases (2008), Nucleic Acids Res., 36, 2852-2863 .
[Cui 2013] Cui, X.; Jin, P.; Cui, X.; Gu, L.; Lu, Z.; Xue, Y.; Wei, L.; Qi, J.; Song, X.; Luo, M.; An, G.; Cao, X. Control of transposon activity by a histone H3K4 demethylase in rice (2013), Proc. Natl. Acad. Sci. USA, 110, 1953-1958 .
[Kim 2010] Kim, J.; Shin, S.; Subramaniam, M.; Bruinsma, E.; Kim, T.D.; Hawse, J.R.; Spelsberg, T.C.; Janknecht, R. Histone demethylase JARID1B/KDM5B is a corepressor of TIEG1/KLF10 (2010), Biochem. Biophys. Res. Commun., 401, 412-416 .
[Iwase 2007] Iwase, S.; Lan, F.; Bayliss, P.; de la Torre-Ubieta, L.; Huarte, M.; Qi, H.H.; Whetstine, J.R.; Bonni, A.; Roberts, T.M.; Shi, Y. The X-linked mental retardation gene SMCX/JARID1C defines a family of histone H3 lysine 4 demethylases (2007), Cell, 128, 1077-1088 .
[Enkhbaatar 2013] Enkhbaatar, Z.; Terashima, M.; Oktyabri, D.; Tange, S.; Ishimura, A.; Yano, S.; Suzuki, T. KDM5B histone demethylase controls epithelial-mesenchymal transition of cancer cells by regulating the expression of the microRNA-200 family (2013), Cell Cycle, 12, 2100-2112 .
[Kurup 2019] Kurup, J.; Campeanu, I.; Kidder, B. Contribution of H3K4 demethylase KDM5B to nucleosome organization in embryonic stem cells revealed by micrococcal nuclease sequencing (2019), Epigenetics Chromatin, 12, 20 .
[Ciccone 2009] Ciccone, D.N.; Su, H.; Hevi, S.; Gay, F.; Lei, H.; Bajko, J.; Xu, G.; Li, E.; Chen, T. KDM1B is a histone H3K4 demethylase required to establish maternal genomic imprints (2009), Nature, 461, 415-418 .
[Yang 2012] Yang, H.; Mo, H.; Fan, D.; Cao, Y.; Cui, S.; Ma, L. Overexpression of a histone H3K4 demethylase, JMJ15, accelerates flowering time in Arabidopsis (2012), Plant Cell Rep., 31, 1297-1308 .
[Shi 2011] Shi, L.; Sun, L.; Li, Q.; Liang, J.; Yu, W.; Yi, X.; Yang, X.; Li, Y.; Han, X.; Zhang, Y.; Xuan, C.; Yao, Z.; Shang, Y. Histone demethylase JMJD2B coordinates H3K4/H3K9 methylation and promotes hormonally responsive breast carcinogenesis (2011), Proc. Natl. Acad. Sci. USA, 108, 7541-7546 .
[Vasconez 2019] Vasconez, A.E.; Janetzko, P.; Oo, J.A.; Pflueger-Mueller, B.; Ratiu, C.; Gu, L.; Helin, K.; Geisslinger, G.; Fleming, I.; Schroeder, K.; Fork, C.; Brandes, R.P.; Leisegang, M.S. The histone demethylase Jarid1b mediates angiotensin II-induced endothelial dysfunction by controlling the 3UTR of soluble epoxide hydrolase (2019), Acta Physiol. (Oxf.), 225, e13168 .
[Petronikolou 2020] Petronikolou, N.; Longbotham, J.E.; Fujimori, D.G. Extended recognition of the histone H3 tail by histone demethylase KDM5A (2020), Biochemistry, 59, 647-651 .
[Li 2020] Li, Q.M.; Li, J.L.; Feng, Z.H.; Lin, H.C.; Xu, Q. Effect of histone demethylase KDM5A on the odontogenic differentiation of human dental pulp cells (2020), Bioengineered, 11, 449-462 .
[Glanzner 2020] Glanzner, W.G.; Gutierrez, K.; Rissi, V.B.; de Macedo, M.P.; Lopez, R.; Currin, L.; Dicks, N.; Baldassarre, H.; Agellon, L.B.; Bordignon, V. Histone lysine demethylases KDM5B and KDM5C modulate genome activation and stability in porcine embryos (2020), Front. Cell Dev. Biol., 8, 151 .
[Guo 2019] Guo, L.; Guo, Y.Y.; Li, B.Y.; Peng, W.Q.; Tang, Q.Q. Histone demethylase KDM5A is transactivated by the transcription factor C/EBPbeta and promotes preadipocyte differentiation by inhibiting Wnt/beta-catenin signaling (2019), J. Biol. Chem., 294, 9642-9654 .
[Pippa 2019] Pippa, S.; Mannironi, C.; Licursi, V.; Bombardi, L.; Colotti, G.; Cundari, E.; Mollica, A.; Coluccia, A.; Naccarato, V.; La Regina, G.; Silvestri, R.; Negri, R. Small molecule inhibitors of KDM5 histone demethylases increase the radiosensitivity of breast cancer cells overexpressing JARID1B (2019), Molecules, 24, 1739 .
[Karia 2020] Karia, D.; Gilbert, R.C.G.; Biasutto, A.J.; Porcher, C.; Mancini, E.J. The histone H3K4 demethylase JARID1A directly interacts with haematopoietic transcription factor GATA1 in erythroid cells through its second PHD domain (2020), R. Soc. Open Sci., 7, 191048 .